Pathway: GMP biosynthesis
Organism: Picrophilus torridus (strain ATCC 700027 / DSM 9790 / JCM 10055 / NBRC 100828 / KAW 2/3)

Class: Purine metabolism

Sub-pathway: GMP from XMP (L-Gln route)
Step 1 of 1: GMP synthase [glutamine-hydrolyzing] subunit A, gene guaAA (PTO1342), UniProt Q6KZC5, EC 6.3.5.2
  XMP + L-glutamine + ATP + H2O = GMP + L-glutamate + AMP + diphosphate + 2 H(+) [RHEA:11680]
  Function: Catalyzes the synthesis of GMP from XMP.
  Evidence for the pathway: by sequence model
Step 1 of 1: GMP synthase [glutamine-hydrolyzing] subunit B, gene guaAB (PTO0516), UniProt Q6L1Q1, EC 6.3.5.2
  XMP + L-glutamine + ATP + H2O = GMP + L-glutamate + AMP + diphosphate + 2 H(+) [RHEA:11680]
  Function: Catalyzes the synthesis of GMP from XMP.
  Evidence for the pathway: by sequence model
